Antagonistic signaling by PI3K and Itpkb controls the kinetics and Notch-dependence of Beta-selection
Non-canonical antagonism of PI3K by the kinase Itpkb delays thymocyte β-selection and renders it Notch-dependent. Luise Westernberg, et al. eLife. 2016;5:e10786. PMC4764578, F11

(A) We propose a model in which pre-TCR and Notch signaling both activate PI3K to produce PIP3 in DN3/DN3-4 cells. PIP3 then recruits and activates Akt to increase glucose metabolism via the Akt/mTOR pathway. This is required for DN3-to-DP cell differentiation. However, pre-TCR signaling also activates Itpkb to produce IP4, which competes with PIP3 for Akt PH domain binding and limits Akt recruitment, Akt and mTOR activation in pre-TCR expressing DN3/DN3-4 cells. IP4 may have additional effectors, indicated by the question mark. By limiting downstream glucose metabolism, this "IP4 brake" delays the kinetics of β-selection and renders this process dependent on Notch costimulation. (B) Without Itpkb, IP4 no more dampens Akt activation and pre-TCR signaling alone sufficiently activates Akt/mTOR signaling to trigger DP cell development in the absence of Notch engagement. (C) In the presence of Notch-signals, Akt is now hyperactivated and causes an accelerated DN3-to-DP cell differentiation.DOI: http://dx.doi.org/10.7554/eLife.10786.015

Possible Homo sapiens genes, matched automatically to the figure's text: PIK3R6, PIK3R5, ITPKB, NOTCH1, NOTCH4, AKT3, PIK3CA, NOTCH2, PIK3CB, PIK3R4, PIK3CG, PIK3R3, PIK3CD, AKT2, AKT1, NOTCH3
